Relations of Homo sapiens SULT1A3 in HumanCyc, through Pathway Commons
These relations were computed from reaction records, so a cited paper may support only one of the underlying steps.

SULT1A3 catalyses a step that follows the step catalysed by PAPSS1 [PMID 3860259, 6139755, 6770210, 6950087, 8126143, 9463486 and 14 more]; PAPSS2 [PMID 3860259, 6139755, 6770210, 6950087, 8126143, 9463486 and 14 more]; SLC6A3 [PMID 3860259, 6139755, 6770210, 10623578, 10889531, 11181495 and 15 more]; SLC6A4 [PMID 17908235].
SULT1A3 catalyses a step that precedes the step catalysed by BPNT1 [PMID 3860259, 6139755, 6770210, 6950087, 8126143, 9463486 and 12 more]; BPNT2 [PMID 3860259, 17908235, 21549350].